MNXR119548: reaction in the MetaNetX namespace

Reaction: S-adenosyl-L-homocysteine (MNXM1102167) + gliotoxin (MNXM1107496) + H(+) (MNXM1) = S-adenosyl-L-methionine (MNXM1363767) + N-desmethyl-gliotoxin (MNXM148371)
Mass and charge balanced.
Compounds:
- S-adenosyl-L-homocysteine (MNXM1102167; chebi:57856), C14H20N6O5S, charge 0, SMILES NC1=NC=NC2=C1N=CN2[C@@H]1O[C@H](CSCC[C@H]([NH3+])C(=O)[O-])[C@@H](O)[C@H]1O
- gliotoxin (MNXM1107496; metacycM:CPD-17052), C13H14N2O4S2, charge 0, SMILES CN1C(=O)[C@@]23CC4=CC=C[C@H](O)[C@H]4N2C(=O)[C@]1(CO)SS3
- H(+) (MNXM1; mnx:PROTON), H, charge 1, SMILES [H+]
- S-adenosyl-L-methionine (MNXM1363767; chebi:59789), C15H23N6O5S, charge 1, SMILES C[S+](CC[C@H]([NH3+])C(=O)[O-])C[C@H]1O[C@@H](N2C=NC3=C2N=CN=C3N)[C@H](O)[C@@H]1O
- N-desmethyl-gliotoxin (MNXM148371; metacycM:CPD-17051), C12H12N2O4S2, charge 0, SMILES O=C1N2[C@H]3C(=CC=C[C@@H]3O)C[C@@]23SS[C@]1(CO)NC3=O
EC numbers: 2.1.1

The same reaction in each source database:
- MetaCyc RXN-15686: S-adenosyl-L-methionine + N-desmethyl-gliotoxin => gliotoxin + S-adenosyl-L-homocysteine + H+
- ModelSEED rxn46976: S-Adenosyl-L-methionine + N-desmethyl-gliotoxin = S-Adenosyl-homocysteine + H+ + gliotoxin
